Regulator: SFMBT1 (Scm like with four mbt domains 1)
Species: Homo sapiens
Database: CollecTRI2
Regulator class: transcription cofactor
Content: signed links from curated resources and from text mining of abstracts (ExTRI2); counts in brackets are statements of an increase or a decrease

Activated targets (4):
- BAG1 (BAG cochaperone 1): ExTRI2; PMID 26291582
- CAT (catalase): ExTRI2; PMID 1641328
- HMG20A (high mobility group 20A): ExTRI2; PMID 35577773
- REN (renin): ExTRI2 (3 up, 0 down); PMID 1641328

Repressed targets (4):
- BCL2L11 (BCL2 like 11): ExTRI2; PMID 26291582
- BCL2L1 (BCL2 like 1): ExTRI2; PMID 26291582
- BCL2 (BCL2 apoptosis regulator): ExTRI2; PMID 26291582
- BAK1 (BCL2 antagonist/killer 1): ExTRI2; PMID 26291582

Targets with no sign in the literature, given a positive sign by the database's default rules (2):
- SPHK1 (sphingosine kinase 1): ExTRI2; PMID 32023483
- TGFB1 (transforming growth factor beta 1): ExTRI2; PMID 29886071
